Dopamine
Drosophila melanogaster, Comparative Toxicogenomics Database, MeSH D004298

Interactions in context:
- CATSUP gene mutant form results in decreased abundance of Dopamine (PMID 17344383)
- CATSUP gene mutant form results in increased abundance of Dopamine (PMID 21985068)
- DOP1R2 results in increased susceptibility to Dopamine (PMID 25158689)
- PARK gene mutant form results in decreased abundance of Dopamine (PMID 31926197)
- polydatin inhibits the reaction [PARK gene mutant form results in decreased abundance of Dopamine] (PMID 31926197)
- Dopamine affects the reaction [Paraquat affects the activity of PLE protein] (PMID 16019603)
- PLE gene mutant form results in decreased abundance of Dopamine (PMID 17344383)
- PU gene mutant form results in decreased abundance of Dopamine (PMID 17344383)
- SLC18A2 protein alternative form affects the transport of Dopamine (PMID 15849736)

Effects on cell and tissue processes:
- Curcumin analog inhibits the reaction [[Rotenone results in increased dopamine catabolic process] which results in decreased abundance of Dopamine], in Tissues (PMID 27535828)
- Curcumin inhibits the reaction [[Rotenone results in increased dopamine catabolic process] which results in decreased abundance of Dopamine], in Tissues (PMID 27535828)
- [Rotenone results in increased dopamine catabolic process] which results in decreased abundance of Dopamine, in Tissues (PMID 27535828)
- 1-(1-acetyl-piperidine-4-yl)-3-adamantan-1-yl-urea inhibits the reaction [[Rotenone results in increased dopamine metabolic process] which results in decreased abundance of Dopamine], in Body Regions (PMID 30472438)
- [Acrylamide results in increased dopamine metabolic process] which results in decreased abundance of Dopamine, in Head (PMID 24231732)
- [Acrylamide results in increased dopamine metabolic process] which results in decreased abundance of Dopamine, in Torso (PMID 24231732)
- Curcumin inhibits the reaction [[Acrylamide results in increased dopamine metabolic process] which results in decreased abundance of Dopamine], in Head (PMID 24231732)
- Curcumin inhibits the reaction [[Acrylamide results in increased dopamine metabolic process] which results in decreased abundance of Dopamine], in Torso (PMID 24231732)
- geraniol inhibits the reaction [[Acrylamide results in increased dopamine metabolic process] which results in decreased abundance of Dopamine], in Head (PMID 24231732)
- geraniol inhibits the reaction [[Acrylamide results in increased dopamine metabolic process] which results in decreased abundance of Dopamine], in Torso (PMID 24231732)
- [imidacloprid affects dopamine metabolic process] which results in decreased abundance of Dopamine, in Head (PMID 34000340)
- [Rotenone results in increased dopamine metabolic process] which results in decreased abundance of Dopamine, in Body Regions (PMID 30472438)
